Reaction: a [methyl-Co(III) dimethylamine-specific corrinoid protein] (MNXM12254) + coenzyme M (MNXM399) = a [Co(I) dimethylamine-specific corrinoid protein] (MNXM8885)
Not balanced or not checked.
Compounds:
- a [methyl-Co(III) dimethylamine-specific corrinoid protein] (MNXM12254; metacycM:Methylated-MtbC-Proteins), C55H82CoN14O9*2, charge 1, SMILES [*]N[C@@H](CC1=CNC=[N+]1[Co-3]123(C)N4C5=C(C)C6=[N+]1C(=CC1=[N+]2C(=C(C)C2=[N+]3[C@@](C)([C@H]4[C@H](CC(N)=O)[C@@]5(C)CCC(=O)NC[C@@H](C)O)[C@@](C)(CC(N)=O)[C@@H]2CCC(N)=O)[C@@](C)(CC(N)=O)[C@@H]1CCC(N)=O)C(C)(C)[C@@H]6CCC(N)=O)C([*])=O
- coenzyme M (MNXM399; chebi:58319), C2H5O3S2, charge -1, SMILES O=S(=O)([O-])CCS
- a [Co(I) dimethylamine-specific corrinoid protein] (MNXM8885; metacycM:MtbC-Proteins), C54H79CoN14O9*2, charge 0, SMILES [*]N[C@@H](CC1=CNC=[N+]1[Co-4]123N4C5=C(C)C6=[N+]1C(=CC1=[N+]2C(=C(C)C2=[N+]3[C@@](C)([C@H]4[C@H](CC(N)=O)[C@@]5(C)CCC(=O)NC[C@@H](C)O)[C@@](C)(CC(N)=O)[C@@H]2CCC(N)=O)[C@@](C)(CC(N)=O)[C@@H]1CCC(N)=O)C(C)(C)[C@@H]6CCC(N)=O)C([*])=O

The same reaction in each source database:
- ModelSEED: CoM + Methylated-MtbC-Proteins = H+ + MtbC-Proteins

Names: [methyl-Co(III) methylamine-specific corrinoid protein]:coenzyme M methyltransferase
EC numbers: 2.1.1.247 ([methyl-Co(III) methylamine-specific corrinoid protein]:coenzyme M methyltransferase)
Source identifiers: ModelSEED rxn43895
MetaNetX MNXR185424
